MNXR180693: long-chain-fatty-acid-[acyl-carrier-protein] ligase (14:0)

Reaction: diphosphate + AMP + O-(S-tetradecanoylpantetheine-4'-phosphoryl)-L-serine residue = tetradecanoate + ATP + ACP
Not balanced or not checked.
Compounds:
- diphosphate (MNXM11; chebi:33019), HO7P2, charge -3, SMILES [H]OP(=O)([O-])OP(=O)([O-])[O-]
- AMP (MNXM728294; chebi:456215), C10H12N5O7P, charge -2, SMILES NC1=NC=NC2=C1N=CN2[C@@H]1O[C@H](COP(=O)([O-])[O-])[C@@H](O)[C@H]1O
- O-(S-tetradecanoylpantetheine-4'-phosphoryl)-L-serine residue (MNXM728549; chebi:78477), C28H51N3O9PS*2, charge -1, SMILES [*]N[C@@H](COP(=O)([O-])OCC(C)(C)[C@@H](O)C(=O)NCCC(=O)NCCSC(=O)CCCCCCCCCCCCC)C([*])=O
- tetradecanoate (MNXM314; chebi:30807), C14H27O2, charge -1, SMILES CCCCCCCCCCCCCC(=O)[O-]
- ATP (MNXM3; chebi:30616), C10H12N5O13P3, charge -4, SMILES NC1=NC=NC2=C1N=CN2[C@@H]1O[C@H](COP(=O)([O-])OP(=O)([O-])OP(=O)([O-])[O-])[C@@H](O)[C@H]1O
- ACP (MNXM740696; seedM:cpd11493)
EC numbers: 6.2.1.20 (long-chain-fatty-acid--[acyl-carrier-protein] ligase)

The same reaction in each source database:
- ModelSEED rxn34741 (long-chain-fatty-acid-[acyl-carrier-protein] ligase (14:0); R_AACPS1): ATP + Myristic acid + ACP = PPi + AMP + H+ + Myristoyl-ACPs
